A drug group

This drug group is Metrizoic acid.
KEGG drug group DG01173

## Members
* C14165  Metrizoic acid
* D01880  Metrizoate sodium (USAN); Sodium metrizoate (JAN/INN)

## Comment
* ATC code: V08AA02
